OptFlux repository model iLB1027: Aldehyde degradation
Organism: an organism that the file does not name
5 reactions and 4 genes.
The model file names no subsystems; reactions are grouped by the subsystem or pathway that their identifiers have in BiGG, VMH, KEGG or MetaCyc, so a group may be only a fragment of its pathway.

reaction | equation | compartment | EC | gene rule | PMID
Aldehyde dehydrogenase (trans-hexadec-2-enal) | NAD+ + Hexadecenal + H2O => 2 H+ + NADH + (E)-hexadec-2-enoate | cytoplasm | - | G_301160 | -
Acyl-CoA synthetase (16:1(2E)) | ATP + (E)-hexadec-2-enoate + CoA => AMP + Diphosphate + (E)-hexadec-2-enoyl-CoA | cytoplasm | - | G_310127 or G_301842 | -
Carnitine acyltransferase (C16:1(2E)) | (E)-hexadec-2-enoyl-CoA + L-Carnitine => (2E)-hexadecenoyl-l-carnitine + CoA | cytoplasm | - | G_310576 | -
Carnitine acyltransferase (C7:0) | heptanoyl-COA + L-Carnitine => heptanoyl-l-carnitine + CoA | cytoplasm | - | G_310576 | -
Aldehyde dehydrogenase (heptanal) | NAD+ + Heptanal + H2O => 2 H+ + NADH + Heptanoate | cytoplasm | - | G_301160 | -